Regulon: fliZ regulon
Species: Escherichia coli str. K-12 substr. MG1655
Database: Abasy Atlas
Regulator gene: b1921, DNA-binding transcriptional regulator FliZ

Repressed targets (21):
- yhiD (b3508), predicted Mg(2+) transport ATPase: strong evidence
- csgG (b1037), curli secretion channel: strong evidence
- mdtE (b3513), MdtEF-TolC multidrug efflux transport system - membrane fusion protein: strong evidence
- flhD (b1892), FlhD: strong evidence
- gadE (b3512), GadE DNA-binding transcriptional activator: strong evidence
- gadF, ncRNA: strong evidence
- csgC (b1043), putative curli production protein: strong evidence
- gadB (b1493), glutamate decarboxylase B subunit: strong evidence
- gadC (b1492), glutamic acid:4-aminobutyrate antiporter: strong evidence
- flhC (b1891), FlhC: strong evidence
- hdeB (b3509), acid stress chaperone: strong evidence
- hdeA (b3510), acid-resistance protein, possible chaperone: strong evidence
- csgB (b1041), curlin, minor subunit: strong evidence
- osmY (b4376), hyperosmotically inducible periplasmic protein: strong evidence
- csgF (b1038), curli assembly component: strong evidence
- csgE (b1039), curli transport specificity factor: strong evidence
- csgD (b1040), CsgD DNA-binding transcriptional dual regulator: strong evidence
- mlrA (b2127), MlrA DNA binding transcriptional activator: strong evidence
- pdeR, cyclic di-GMP phosphodiesterase PdeR: strong evidence
- csgA (b1042), curlin, major subunit: strong evidence
- mdtF (b3514), MdtEF-TolC multidrug efflux transport system - permease subunit: strong evidence
